Potassium sulfate (JP18/USAN)
KEGG drug D01726

Properties:
- Formula: SO4. 2K
- Exact mass: 173.8791
- Mol weight: 174.26

Efficacy:
- Oral bowel cleansing solution

Classification:
- Drugs listed in the Japanese Pharmacopoeia > Chemicals

Comment:
- Conponent of Artificial carsbad salt (TN)
- Same as: C13192
- Product (mixture): D11985<JP/US>

Cross-references:
- CAS: 7778-80-5
- PubChem: 7848789
- LigandBox: D01726
- NIKKAJI: J43.949E
